MNXR184709: cis-delta13-3-oxo-C32:1-[acyl-carrier protein] synthase

Reaction: O-[S-(11Z-triacontenoylpantetheine)-4'-phosphoryl]-L-serine residue (MNXM11074) + Malonyl-acyl-carrierprotein- (MNXM731940) = O-[S-3-oxo-(13Z-dotriacontenoylpantetheine)-4'-phosphoryl]-L-serine residue (MNXM11076) + CO2 (MNXM13) + ACP (MNXM740696)
Not balanced or not checked.
Compounds:
- O-[S-(11Z-triacontenoylpantetheine)-4'-phosphoryl]-L-serine residue (MNXM11074; chebi:87868), C44H81N3O9PS*2, charge -1, SMILES [*]N[C@@H](COP(=O)([O-])OCC(C)(C)[C@@H](O)C(=O)NCCC(=O)NCCSC(=O)CCCCCCCCC/C=C\CCCCCCCCCCCCCCCCCC)C([*])=O
- Malonyl-acyl-carrierprotein- (MNXM731940; seedM:cpd11492)
- O-[S-3-oxo-(13Z-dotriacontenoylpantetheine)-4'-phosphoryl]-L-serine residue (MNXM11076; chebi:87869), C46H83N3O10PS*2, charge -1, SMILES [*]N[C@@H](COP(=O)([O-])OCC(C)(C)[C@@H](O)C(=O)NCCC(=O)NCCSC(=O)CC(=O)CCCCCCCCC/C=C\CCCCCCCCCCCCCCCCCC)C([*])=O
- CO2 (MNXM13; chebi:16526), CO2, charge 0, SMILES O=C=O
- ACP (MNXM740696; seedM:cpd11493)

The same reaction in each source database:
- ModelSEED rxn42615 (cis-delta13-3-oxo-C32:1-[acyl-carrier protein] synthase): Malonyl-acyl-carrierprotein- + a cis-delta11-C30:1-[acp] = CO2 + ACP + a cis-delta13-3-oxo-C32:1-[acp]
